PCI 5002 (part 2 of 3)
Homo sapiens, Comparative Toxicogenomics Database, MeSH C568608

- [PCI 5002 co-treated with Zinc] results in increased expression of GMFB mRNA (PMID 18593933)
- [PCI 5002 co-treated with Zinc] results in increased expression of GOLGA3 mRNA (PMID 18593933)
- [PCI 5002 co-treated with Zinc] results in increased expression of GPAT3 mRNA (PMID 18593933)
- [PCI 5002 co-treated with Zinc] results in increased expression of GPATCH2 mRNA (PMID 18593933)
- [PCI 5002 co-treated with Zinc] results in increased expression of GPBP1 mRNA (PMID 18593933)
- [PCI 5002 co-treated with Zinc] results in increased expression of GRB10 mRNA (PMID 18593933)
- [PCI 5002 co-treated with Zinc] results in increased expression of GRHL1 mRNA (PMID 18593933)
- [PCI 5002 co-treated with Zinc] results in increased expression of GRPEL1 mRNA (PMID 18593933)
- [PCI 5002 co-treated with Zinc] results in increased expression of GTF2H1 mRNA (PMID 18593933)
- [PCI 5002 co-treated with Zinc] results in increased expression of GZF1 mRNA (PMID 18593933)
- [PCI 5002 co-treated with Zinc] results in increased expression of H2AC6 mRNA (PMID 18593933)
- [PCI 5002 co-treated with Zinc] results in increased expression of H2BC8 mRNA (PMID 18593933)
- [PCI 5002 co-treated with Zinc] results in increased expression of H3-3B mRNA (PMID 18593933)
- [PCI 5002 co-treated with Zinc] results in increased expression of H3C2 mRNA (PMID 18593933)
- [PCI 5002 co-treated with Zinc] results in increased expression of H4C8 mRNA (PMID 18593933)
- [PCI 5002 co-treated with Zinc] results in increased expression of HAPSTR1 mRNA (PMID 18593933)
- [PCI 5002 co-treated with Zinc] results in increased expression of HBEGF mRNA (PMID 18593933)
- [PCI 5002 co-treated with Zinc] results in increased expression of HBP1 mRNA (PMID 18593933)
- [PCI 5002 co-treated with Zinc] results in increased expression of HDAC5 mRNA (PMID 18593933)
- [PCI 5002 co-treated with Zinc] results in increased expression of HERC4 mRNA (PMID 18593933)
- [PCI 5002 co-treated with Zinc] results in increased expression of HERPUD1 mRNA (PMID 18593933)
- [PCI 5002 co-treated with Zinc] results in increased expression of HES4 mRNA (PMID 18593933)
- [PCI 5002 co-treated with Zinc] results in increased expression of HMG20A mRNA (PMID 18593933)
- [PCI 5002 co-treated with Zinc] results in increased expression of HMGCS1 mRNA (PMID 18593933)
- [PCI 5002 co-treated with Zinc] results in increased expression of HMOX1 mRNA (PMID 18593933)
- [PCI 5002 co-treated with Zinc] results in increased expression of HOMER1 mRNA (PMID 18593933)
- [PCI 5002 co-treated with Zinc] results in increased expression of HPS5 mRNA (PMID 18593933)
- [PCI 5002 co-treated with Zinc] results in increased expression of HRH1 mRNA (PMID 18593933)
- [PCI 5002 co-treated with Zinc] results in increased expression of HSD17B7 mRNA (PMID 18593933)
- [PCI 5002 co-treated with Zinc] results in increased expression of HSP90AA1 mRNA (PMID 18593933)
- [PCI 5002 co-treated with Zinc] results in increased expression of HSPA1A mRNA (PMID 18593933)
- [PCI 5002 co-treated with Zinc] results in increased expression of HSPA1B mRNA (PMID 18593933)
- [PCI 5002 co-treated with Zinc] results in increased expression of HSPA1L mRNA (PMID 18593933)
- [PCI 5002 co-treated with Zinc] results in increased expression of HSPA4 mRNA (PMID 18593933)
- [PCI 5002 co-treated with Zinc] results in increased expression of HSPA4L mRNA (PMID 18593933)
- [PCI 5002 co-treated with Zinc] results in increased expression of HSPA5 mRNA (PMID 18593933)
- [PCI 5002 co-treated with Zinc] results in increased expression of HSPA6 mRNA (PMID 18593933)
- [PCI 5002 co-treated with Zinc] results in increased expression of HSPB1 mRNA (PMID 18593933)
- [PCI 5002 co-treated with Zinc] results in increased expression of HSPB8 mRNA (PMID 18593933)
- [PCI 5002 co-treated with Zinc] results in increased expression of HSPD1 mRNA (PMID 18593933)
- [PCI 5002 co-treated with Zinc] results in increased expression of HSPH1 mRNA (PMID 18593933)
- [PCI 5002 co-treated with Zinc] results in increased expression of ID2 mRNA (PMID 18593933)
- [PCI 5002 co-treated with Zinc] results in increased expression of ID4 mRNA (PMID 18593933)
- [PCI 5002 co-treated with Zinc] results in increased expression of IDI1 mRNA (PMID 18593933)
- [PCI 5002 co-treated with Zinc] results in increased expression of IDI2-AS1 mRNA (PMID 18593933)
- [PCI 5002 co-treated with Zinc] results in increased expression of IER2 mRNA (PMID 18593933)
- [PCI 5002 co-treated with Zinc] results in increased expression of IER3 mRNA (PMID 18593933)
- [PCI 5002 co-treated with Zinc] results in increased expression of IER5 mRNA (PMID 18593933)
- [PCI 5002 co-treated with Zinc] results in increased expression of IFRD1 mRNA (PMID 18593933)
- [PCI 5002 co-treated with Zinc] results in increased expression of IL11 mRNA (PMID 18593933)
- [PCI 5002 co-treated with Zinc] results in increased expression of IL6R mRNA (PMID 18593933)
- [PCI 5002 co-treated with Zinc] results in increased expression of ING1 mRNA (PMID 18593933)
- [PCI 5002 co-treated with Zinc] results in increased expression of INHBA mRNA (PMID 18593933)
- [PCI 5002 co-treated with Zinc] results in increased expression of INPP1 mRNA (PMID 18593933)
- [PCI 5002 co-treated with Zinc] results in increased expression of INPP4A mRNA (PMID 18593933)
- [PCI 5002 co-treated with Zinc] results in increased expression of INPP4B mRNA (PMID 18593933)
- [PCI 5002 co-treated with Zinc] results in increased expression of INSIG1 mRNA (PMID 18593933)
- [PCI 5002 co-treated with Zinc] results in increased expression of IP6K2 mRNA (PMID 18593933)
- [PCI 5002 co-treated with Zinc] results in increased expression of IRAK1BP1 mRNA (PMID 18593933)
- [PCI 5002 co-treated with Zinc] results in increased expression of IRAK2 mRNA (PMID 18593933)
- [PCI 5002 co-treated with Zinc] results in increased expression of IRF1 mRNA (PMID 18593933)
- [PCI 5002 co-treated with Zinc] results in increased expression of ISCA1 mRNA (PMID 18593933)
- [PCI 5002 co-treated with Zinc] results in increased expression of ISL2 mRNA (PMID 18593933)
- [PCI 5002 co-treated with Zinc] results in increased expression of ITCH mRNA (PMID 18593933)
- [PCI 5002 co-treated with Zinc] results in increased expression of ITPRIP mRNA (PMID 18593933)
- [PCI 5002 co-treated with Zinc] results in increased expression of JARID2 mRNA (PMID 18593933)
- [PCI 5002 co-treated with Zinc] results in increased expression of JDP2 mRNA (PMID 18593933)
- [PCI 5002 co-treated with Zinc] results in increased expression of JMJD1C mRNA (PMID 18593933)
- [PCI 5002 co-treated with Zinc] results in increased expression of JMJD6 mRNA (PMID 18593933)
- [PCI 5002 co-treated with Zinc] results in increased expression of JMY mRNA (PMID 18593933)
- [PCI 5002 co-treated with Zinc] results in increased expression of JOSD1 mRNA (PMID 18593933)
- [PCI 5002 co-treated with Zinc] results in increased expression of JUN mRNA (PMID 18593933)
- [PCI 5002 co-treated with Zinc] results in increased expression of JUNB mRNA (PMID 18593933)
- [PCI 5002 co-treated with Zinc] results in increased expression of JUND mRNA (PMID 18593933)
- [PCI 5002 co-treated with Zinc] results in increased expression of KBTBD2 mRNA (PMID 18593933)
- [PCI 5002 co-treated with Zinc] results in increased expression of KCNG3 mRNA (PMID 18593933)
- [PCI 5002 co-treated with Zinc] results in increased expression of KCTD5 mRNA (PMID 18593933)
- [PCI 5002 co-treated with Zinc] results in increased expression of KDM2A mRNA (PMID 18593933)
- [PCI 5002 co-treated with Zinc] results in increased expression of KDM4C mRNA (PMID 18593933)
- [PCI 5002 co-treated with Zinc] results in increased expression of KDM6B mRNA (PMID 18593933)
- [PCI 5002 co-treated with Zinc] results in increased expression of KDM7A mRNA (PMID 18593933)
- [PCI 5002 co-treated with Zinc] results in increased expression of KLF10 mRNA (PMID 18593933)
- [PCI 5002 co-treated with Zinc] results in increased expression of KLF11 mRNA (PMID 18593933)
- [PCI 5002 co-treated with Zinc] results in increased expression of KLF13 mRNA (PMID 18593933)
- [PCI 5002 co-treated with Zinc] results in increased expression of KLF2 mRNA (PMID 18593933)
- [PCI 5002 co-treated with Zinc] results in increased expression of KLF3 mRNA (PMID 18593933)
- [PCI 5002 co-treated with Zinc] results in increased expression of KLF4 mRNA (PMID 18593933)
- [PCI 5002 co-treated with Zinc] results in increased expression of KLF6 mRNA (PMID 18593933)
- [PCI 5002 co-treated with Zinc] results in increased expression of KLHL18 mRNA (PMID 18593933)
- [PCI 5002 co-treated with Zinc] results in increased expression of KLHL21 mRNA (PMID 18593933)
- [PCI 5002 co-treated with Zinc] results in increased expression of KLHL24 mRNA (PMID 18593933)
- [PCI 5002 co-treated with Zinc] results in increased expression of KLHL25 mRNA (PMID 18593933)
- [PCI 5002 co-treated with Zinc] results in increased expression of KRCC1 mRNA (PMID 18593933)
- [PCI 5002 co-treated with Zinc] results in increased expression of LARP1B mRNA (PMID 18593933)
- [PCI 5002 co-treated with Zinc] results in increased expression of LARP4B mRNA (PMID 18593933)
- [PCI 5002 co-treated with Zinc] results in increased expression of LATS2 mRNA (PMID 18593933)
- [PCI 5002 co-treated with Zinc] results in increased expression of LDLR mRNA (PMID 18593933)
- [PCI 5002 co-treated with Zinc] results in increased expression of LENG8 mRNA (PMID 18593933)
- [PCI 5002 co-treated with Zinc] results in increased expression of LINC00304 mRNA (PMID 18593933)
- [PCI 5002 co-treated with Zinc] results in increased expression of LRIF1 mRNA (PMID 18593933)
- [PCI 5002 co-treated with Zinc] results in increased expression of LRRC8A mRNA (PMID 18593933)
- [PCI 5002 co-treated with Zinc] results in increased expression of LRRC8C mRNA (PMID 18593933)
- [PCI 5002 co-treated with Zinc] results in increased expression of LUC7L mRNA (PMID 18593933)
- [PCI 5002 co-treated with Zinc] results in increased expression of MAD2L1BP mRNA (PMID 18593933)
- [PCI 5002 co-treated with Zinc] results in increased expression of MAFB mRNA (PMID 18593933)
- [PCI 5002 co-treated with Zinc] results in increased expression of MAFF mRNA (PMID 18593933)
- [PCI 5002 co-treated with Zinc] results in increased expression of MAFG mRNA (PMID 18593933)
- [PCI 5002 co-treated with Zinc] results in increased expression of MAFK mRNA (PMID 18593933)
- [PCI 5002 co-treated with Zinc] results in increased expression of MAMLD1 mRNA (PMID 18593933)
- [PCI 5002 co-treated with Zinc] results in increased expression of MAP1LC3B mRNA (PMID 18593933)
- [PCI 5002 co-treated with Zinc] results in increased expression of MAP2K3 mRNA (PMID 18593933)
- [PCI 5002 co-treated with Zinc] results in increased expression of MAP3K14 mRNA (PMID 18593933)
- [PCI 5002 co-treated with Zinc] results in increased expression of MARCHF6 mRNA (PMID 18593933)
- [PCI 5002 co-treated with Zinc] results in increased expression of MARK3 mRNA (PMID 18593933)
- [PCI 5002 co-treated with Zinc] results in increased expression of MAT2A mRNA (PMID 18593933)
- [PCI 5002 co-treated with Zinc] results in increased expression of MBD6 mRNA (PMID 18593933)
- [PCI 5002 co-treated with Zinc] results in increased expression of MBOAT7 mRNA (PMID 18593933)
- [PCI 5002 co-treated with Zinc] results in increased expression of MBP mRNA (PMID 18593933)
- [PCI 5002 co-treated with Zinc] results in increased expression of MCL1 mRNA (PMID 18593933)
- [PCI 5002 co-treated with Zinc] results in decreased expression of MED13L mRNA (PMID 18593933)
- [PCI 5002 co-treated with Zinc] results in increased expression of MED17 mRNA (PMID 18593933)
- [PCI 5002 co-treated with Zinc] results in increased expression of MED26 mRNA (PMID 18593933)
- [PCI 5002 co-treated with Zinc] results in increased expression of MED29 mRNA (PMID 18593933)
- [PCI 5002 co-treated with Zinc] results in increased expression of MED9 mRNA (PMID 18593933)
- [PCI 5002 co-treated with Zinc] results in increased expression of MEF2A mRNA (PMID 18593933)
- [PCI 5002 co-treated with Zinc] results in increased expression of MEF2D mRNA (PMID 18593933)
- [PCI 5002 co-treated with Zinc] results in increased expression of METRNL mRNA (PMID 18593933)
- [PCI 5002 co-treated with Zinc] results in increased expression of MFN2 mRNA (PMID 18593933)
- [PCI 5002 co-treated with Zinc] results in increased expression of MIB1 mRNA (PMID 18593933)
- [PCI 5002 co-treated with Zinc] results in increased expression of MIR22HG mRNA (PMID 18593933)
- [PCI 5002 co-treated with Zinc] results in increased expression of MIS12 mRNA (PMID 18593933)
- [PCI 5002 co-treated with Zinc] results in increased expression of MKKS mRNA (PMID 18593933)
- [PCI 5002 co-treated with Zinc] results in increased expression of MKLN1 mRNA (PMID 18593933)
- [PCI 5002 co-treated with Zinc] results in increased expression of MN1 mRNA (PMID 18593933)
- [PCI 5002 co-treated with Zinc] results in increased expression of MNT mRNA (PMID 18593933)
- [PCI 5002 co-treated with Zinc] results in increased expression of MOB2 mRNA (PMID 18593933)
- [PCI 5002 co-treated with Zinc] results in increased expression of MOB4 mRNA (PMID 18593933)
- [PCI 5002 co-treated with Zinc] results in increased expression of MRPL18 mRNA (PMID 18593933)
- [PCI 5002 co-treated with Zinc] results in increased expression of MRPS6 mRNA (PMID 18593933)
- [PCI 5002 co-treated with Zinc] results in increased expression of MSX1 mRNA (PMID 18593933)
- [PCI 5002 co-treated with Zinc] results in increased expression of MT1F mRNA (PMID 18593933)
- [PCI 5002 co-treated with Zinc] results in increased expression of MT1G mRNA (PMID 18593933)
- [PCI 5002 co-treated with Zinc] results in increased expression of MT1H mRNA (PMID 18593933)
- [PCI 5002 co-treated with Zinc] results in increased expression of MT1M mRNA (PMID 18593933)
- [PCI 5002 co-treated with Zinc] results in increased expression of MT1X mRNA (PMID 18593933)
- [PCI 5002 co-treated with Zinc] results in increased expression of MT2A mRNA (PMID 18593933)
- [PCI 5002 co-treated with Zinc] results in increased expression of MTHFD2 mRNA (PMID 18593933)
- [PCI 5002 co-treated with Zinc] results in decreased expression of MTUS1 mRNA (PMID 18593933)
- [PCI 5002 co-treated with Zinc] results in increased expression of MXD1 mRNA (PMID 18593933)
- [PCI 5002 co-treated with Zinc] results in increased expression of MYLIP mRNA (PMID 18593933)
- [PCI 5002 co-treated with Zinc] results in increased expression of MZF1 mRNA (PMID 18593933)
- [PCI 5002 co-treated with Zinc] results in increased expression of N4BP2L2 mRNA (PMID 18593933)
- [PCI 5002 co-treated with Zinc] results in increased expression of NAB2 mRNA (PMID 18593933)
- [PCI 5002 co-treated with Zinc] results in increased expression of NABP1 mRNA (PMID 18593933)
- [PCI 5002 co-treated with Zinc] results in increased expression of NACC2 mRNA (PMID 18593933)
- [PCI 5002 co-treated with Zinc] results in increased expression of NAXD mRNA (PMID 18593933)
- [PCI 5002 co-treated with Zinc] results in increased expression of NDEL1 mRNA (PMID 18593933)
- [PCI 5002 co-treated with Zinc] results in increased expression of NDRG1 mRNA (PMID 18593933)
- [PCI 5002 co-treated with Zinc] results in increased expression of NECTIN2 mRNA (PMID 18593933)
- [PCI 5002 co-treated with Zinc] results in increased expression of NEDD4L mRNA (PMID 18593933)
- [PCI 5002 co-treated with Zinc] results in increased expression of NEK6 mRNA (PMID 18593933)
- [PCI 5002 co-treated with Zinc] results in increased expression of NFATC1 mRNA (PMID 18593933)
- [PCI 5002 co-treated with Zinc] results in increased expression of NFE2L3 mRNA (PMID 18593933)
- [PCI 5002 co-treated with Zinc] results in increased expression of NFIL3 mRNA (PMID 18593933)
- [PCI 5002 co-treated with Zinc] results in increased expression of NFKBID mRNA (PMID 18593933)
- [PCI 5002 co-treated with Zinc] results in increased expression of NFKBIE mRNA (PMID 18593933)
- [PCI 5002 co-treated with Zinc] results in increased expression of NFKBIZ mRNA (PMID 18593933)
- [PCI 5002 co-treated with Zinc] results in increased expression of NFX1 mRNA (PMID 18593933)
- [PCI 5002 co-treated with Zinc] results in increased expression of NINL mRNA (PMID 18593933)
- [PCI 5002 co-treated with Zinc] results in increased expression of NIPA1 mRNA (PMID 18593933)
- [PCI 5002 co-treated with Zinc] results in increased expression of NKRF mRNA (PMID 18593933)
- [PCI 5002 co-treated with Zinc] results in increased expression of NKX3-1 mRNA (PMID 18593933)
- [PCI 5002 co-treated with Zinc] results in increased expression of NOP58 mRNA (PMID 18593933)
- [PCI 5002 co-treated with Zinc] results in increased expression of NPC1 mRNA (PMID 18593933)
- [PCI 5002 co-treated with Zinc] results in increased expression of NQO2 mRNA (PMID 18593933)
- [PCI 5002 co-treated with Zinc] results in increased expression of NR2C2 mRNA (PMID 18593933)
- [PCI 5002 co-treated with Zinc] results in increased expression of NR4A1 mRNA (PMID 18593933)
- [PCI 5002 co-treated with Zinc] results in increased expression of NR4A2 mRNA (PMID 18593933)
- [PCI 5002 co-treated with Zinc] results in increased expression of NR4A3 mRNA (PMID 18593933)
- [PCI 5002 co-treated with Zinc] results in increased expression of NRARP mRNA (PMID 18593933)
- [PCI 5002 co-treated with Zinc] results in increased expression of NRBF2 mRNA (PMID 18593933)
- [PCI 5002 co-treated with Zinc] results in increased expression of NRF1 mRNA (PMID 18593933)
- [PCI 5002 co-treated with Zinc] results in increased expression of NRP2 mRNA (PMID 18593933)
- [PCI 5002 co-treated with Zinc] results in increased expression of NUDC mRNA (PMID 18593933)
- [PCI 5002 co-treated with Zinc] results in increased expression of NUDT16L1 mRNA (PMID 18593933)
- [PCI 5002 co-treated with Zinc] results in increased expression of NUFIP2 mRNA (PMID 18593933)
- [PCI 5002 co-treated with Zinc] results in increased expression of NUP98 mRNA (PMID 18593933)
- [PCI 5002 co-treated with Zinc] results in increased expression of NXF1 mRNA (PMID 18593933)
- [PCI 5002 co-treated with Zinc] results in increased expression of OSBPL1A mRNA (PMID 18593933)
- [PCI 5002 co-treated with Zinc] results in increased expression of OSBPL3 mRNA (PMID 18593933)
- [PCI 5002 co-treated with Zinc] results in increased expression of OSER1 mRNA (PMID 18593933)
- [PCI 5002 co-treated with Zinc] results in increased expression of OSGIN1 mRNA (PMID 18593933)
- [PCI 5002 co-treated with Zinc] results in increased expression of OTUD1 mRNA (PMID 18593933)
- [PCI 5002 co-treated with Zinc] results in increased expression of OXSR1 mRNA (PMID 18593933)
- [PCI 5002 co-treated with Zinc] results in increased expression of P4HA2 mRNA (PMID 18593933)
- [PCI 5002 co-treated with Zinc] results in increased expression of PAFAH1B1 mRNA (PMID 18593933)
- [PCI 5002 co-treated with Zinc] results in increased expression of PALM2AKAP2 mRNA (PMID 18593933)
- [PCI 5002 co-treated with Zinc] results in increased expression of PAN2 mRNA (PMID 18593933)
- [PCI 5002 co-treated with Zinc] results in increased expression of PANK2 mRNA (PMID 18593933)
- [PCI 5002 co-treated with Zinc] results in increased expression of PARD6G mRNA (PMID 18593933)
- [PCI 5002 co-treated with Zinc] results in increased expression of PCK1 mRNA (PMID 18593933)
- [PCI 5002 co-treated with Zinc] results in increased expression of PDE4D mRNA (PMID 18593933)
- [PCI 5002 co-treated with Zinc] results in increased expression of PDRG1 mRNA (PMID 18593933)
- [PCI 5002 co-treated with Zinc] results in increased expression of PEA15 mRNA (PMID 18593933)
- [PCI 5002 co-treated with Zinc] results in increased expression of PER1 mRNA (PMID 18593933)
- [PCI 5002 co-treated with Zinc] results in increased expression of PGF mRNA (PMID 18593933)
- [PCI 5002 co-treated with Zinc] results in increased expression of PHLDA1 mRNA (PMID 18593933)
- [PCI 5002 co-treated with Zinc] results in increased expression of PHLDA2 mRNA (PMID 18593933)
- [PCI 5002 co-treated with Zinc] results in increased expression of PIM3 mRNA (PMID 18593933)
- [PCI 5002 co-treated with Zinc] results in increased expression of PIP4P1 mRNA (PMID 18593933)
- [PCI 5002 co-treated with Zinc] results in increased expression of PITHD1 mRNA (PMID 18593933)
- [PCI 5002 co-treated with Zinc] results in increased expression of PKD1P1 mRNA (PMID 18593933)
- [PCI 5002 co-treated with Zinc] results in increased expression of PKNOX1 mRNA (PMID 18593933)
- [PCI 5002 co-treated with Zinc] results in increased expression of PLA2G12B mRNA (PMID 18593933)
- [PCI 5002 co-treated with Zinc] results in increased expression of PLAGL2 mRNA (PMID 18593933)
- [PCI 5002 co-treated with Zinc] results in increased expression of PLAU mRNA (PMID 18593933)
- [PCI 5002 co-treated with Zinc] results in increased expression of PLAUR mRNA (PMID 18593933)
- [PCI 5002 co-treated with Zinc] results in increased expression of PLD6 mRNA (PMID 18593933)
- [PCI 5002 co-treated with Zinc] results in increased expression of PLK3 mRNA (PMID 18593933)
- [PCI 5002 co-treated with Zinc] results in increased expression of PLPP3 mRNA (PMID 18593933)
- [PCI 5002 co-treated with Zinc] results in increased expression of PMAIP1 mRNA (PMID 18593933)
- [PCI 5002 co-treated with Zinc] results in increased expression of PMEPA1 mRNA (PMID 18593933)
- [PCI 5002 co-treated with Zinc] results in increased expression of PMS1 mRNA (PMID 18593933)
- [PCI 5002 co-treated with Zinc] results in increased expression of PNLDC1 mRNA (PMID 18593933)
- [PCI 5002 co-treated with Zinc] results in increased expression of PNN mRNA (PMID 18593933)
- [PCI 5002 co-treated with Zinc] results in increased expression of PNPLA8 mRNA (PMID 18593933)
- [PCI 5002 co-treated with Zinc] results in increased expression of POFUT2 mRNA (PMID 18593933)
- [PCI 5002 co-treated with Zinc] results in increased expression of POLQ mRNA (PMID 18593933)
- [PCI 5002 co-treated with Zinc] results in increased expression of POU2F2 mRNA (PMID 18593933)
- [PCI 5002 co-treated with Zinc] results in increased expression of PPARD mRNA (PMID 18593933)
- [PCI 5002 co-treated with Zinc] results in increased expression of PPARG mRNA (PMID 18593933)
- [PCI 5002 co-treated with Zinc] results in increased expression of PPHLN1 mRNA (PMID 18593933)
- [PCI 5002 co-treated with Zinc] results in increased expression of PPIF mRNA (PMID 18593933)
- [PCI 5002 co-treated with Zinc] results in increased expression of PPM1D mRNA (PMID 18593933)
- [PCI 5002 co-treated with Zinc] results in increased expression of PPP1R10 mRNA (PMID 18593933)
- [PCI 5002 co-treated with Zinc] results in increased expression of PPP1R15A mRNA (PMID 18593933)
- [PCI 5002 co-treated with Zinc] results in increased expression of PPP1R18 mRNA (PMID 18593933)
- [PCI 5002 co-treated with Zinc] results in increased expression of PPP1R36 mRNA (PMID 18593933)
- [PCI 5002 co-treated with Zinc] results in increased expression of PPP2CB mRNA (PMID 18593933)
- [PCI 5002 co-treated with Zinc] results in increased expression of PPP3R1 mRNA (PMID 18593933)
- [PCI 5002 co-treated with Zinc] results in increased expression of PRDM10 mRNA (PMID 18593933)
- [PCI 5002 co-treated with Zinc] results in increased expression of PRDM6 mRNA (PMID 18593933)
- [PCI 5002 co-treated with Zinc] results in increased expression of PRKCA mRNA (PMID 18593933)
- [PCI 5002 co-treated with Zinc] results in increased expression of PRKCE mRNA (PMID 18593933)
- [PCI 5002 co-treated with Zinc] results in increased expression of PRKD2 mRNA (PMID 18593933)
- [PCI 5002 co-treated with Zinc] results in increased expression of PRPF38A mRNA (PMID 18593933)
